Starch and sucrose metabolism in Xanthomonas oryzae
Subsystem of Konduru2020 - Genome-scale metabolic reconstruction and in silico analysis of rice leaf blight pathogen, Xanthomonas oryzae (BioModels MODEL1912100001), a genome-scale metabolic model of Xanthomonas oryzae. It holds 23 reactions and 24 genes.

- H2O + Maltose → 2 D-Glucose in the cytosol or cell or cytosol. Alpha glucosidase (EC 3.2.1.20), no gene assigned.
- D-Glucose ⇌ Beta-D-Glucose in the cytosol or cell or cytosol. DG1EP (EC 5.1.3.3), encoded by XOO1318.
- H2O + Sucrose 6-phosphate → Phosphate + Sucrose in the cytosol or cell or cytosol. SUPPSE (EC 3.1.3.24), no gene assigned.
- Sucrose ⇌ (1,4-alpha-D-Glucosyl)n + D-Fructose in the cytosol or cell or cytosol. SGBGT (EC 2.4.1.4), encoded by XOO1098.
- (1,4-alpha-D-Glucosyl)n + alpha-Maltose 1-phosphate ⇌ (1,4-alpha-D-Glucosyl)n+2 + Phosphate in the cytosol or cell or cytosol. GMPMT (EC 2.4.99.16), encoded by XOO0197.
- (1,4-alpha-D-Glucosyl)n → Glycogen in the cytosol or cell or cytosol. 1 4 alpha glucan branching enzyme (EC 2.4.1.18), encoded by XOO0113 or XOO0194.
- Glycogen + Phosphate → D-Glucose 1-phosphate in the cytosol or cell or cytosol. Glycogen phosphorylase (glygn2 -> dxtrn) (EC 2.4.1.1), no gene assigned.
- D-Glucose 6-phosphate + UDPglucose → H+ + alpha,alpha'-Trehalose 6-phosphate + UDP in the cytosol or cell or cytosol. Alpha,alpha-trehalose-phosphate synthase (UDP-forming) (EC 2.4.1.15), encoded by XOO1601.
- H2O + alpha,alpha'-Trehalose 6-phosphate ⇌ Phosphate + Trehalose in the cytosol or cell or cytosol. Trehalose-phosphatase (EC 3.1.3.12), encoded by XOO1603.
- H2O + Trehalose → 2 D-Glucose in the cytosol or cell or cytosol. Alpha,alpha-trehalase (EC 3.2.1.28), encoded by XOO4030.
- Dolichol phosphate, human liver homolog + GDP-D-mannose → Dolichyl phosphate D-mannose + GDP in the cytosol or cell or cytosol. Dolichyl-phosphate D-mannosyltransferase (liver) (EC 2.4.1.83), encoded by XOO0501.
- Bilirubin + UDP-D-glucuronate ⇌ Bilirubin monoglucuronide + UDP in the cytosol or cell or cytosol. Glucuronosyltransferase (tryptophanyl) (EC 2.4.1.17), encoded by XOO3170.
- H2O + Pectate ⇌ D-Galacturonate + H+ + Pectate in the cytosol or cell or cytosol. GALTH (EC 3.2.1.15), encoded by XOO2699.
- H2O + Pectate ⇌ Digalacturonate + 2 H+ + Pectate in the cytosol or cell or cytosol. GLYCH (EC 3.2.1.15), encoded by XOO2699.
- ADPglucose → (1,4-alpha-D-Glucosyl)n + ADP + H+ in the cytosol or cell or cytosol. Glycogen synthase (ADPGlc) (EC 2.4.1.21), encoded by XOO0112.
- 2 Cellulose + H2O ⇌ Cellobiose in the cytosol or cell or cytosol. 14BGGH (EC 3.2.1.4), encoded by XOO0281 or XOO0282 or XOO0283 or XOO4019.
- Cellobiose + H2O → 2 Beta-D-Glucose in the cytosol or cell or cytosol. CBGH1 (EC 3.2.1.21), encoded by XOO1779 or XOO2352 or XOO2356 or XOO4123 or XOO4423.
- Cellobiose + H2O → 2 D-Glucose in the cytosol or cell or cytosol. CBGH2 (EC 3.2.1.21), encoded by XOO1779 or XOO2352 or XOO2356 or XOO4123 or XOO4423.
- cis-beta-D-Glucosyl-2-hydroxycinnamate + H2O → cis-2-Hydroxy cinnamate + D-Glucose in the cytosol or cell or cytosol. Beta-D-Glucosyl-2-coumarinate glucohydrolase (EC 3.2.1.21), encoded by XOO1779 or XOO2352 or XOO2356 or XOO4123 or XOO4423.
- H2O + beta-1,4-mannose-N-acetylglucosamine → N-Acetyl-D-glucosamine + H+ + D-Mannose in the cytosol or cell or cytosol. MAND_B (EC 3.2.1.25), encoded by XOO1780.
- ATP + Maltose ⇌ alpha-Maltose 1-phosphate + ADP + H+ in the cytosol or cell or cytosol. AAM1PT (EC 2.7.1.175), no gene assigned.
- Maltose + Maltotriose → D-Glucose + Maltotetraose in the cytosol or cell or cytosol. Amylomaltase (maltotriose) (EC 2.4.1.25), encoded by XOO0115.
- phosphorylase-limit dextrin (glycogenin-1,6{4[1,4-Glc], 4[1,4-Glc]}) + H2O → D-Glucose + glycogen, structure 3 (glycogenin-7[1,4-Glc]) in the cytosol or cell or cytosol. Glycogen debranching enzyme (EC 3.2.1.33), encoded by XOO3349.

Genes: XOO4030, XOO1779, XOO2352, XOO2356, XOO4123, XOO4423, XOO1601, XOO0501, XOO3170, XOO1318, XOO1098, XOO2699, XOO0112, XOO0281, XOO0282, XOO0283, XOO4019, XOO1603, XOO1780, XOO0197, XOO0113, XOO0194, XOO0115, XOO3349